N-Acetyl-4-O-acetylneuraminate (cpd02487) in ModelSEED biochemistry

formula C13H20NO10, charge -1, mass 350.0; SMILES CC(=O)N[C@H]1[C@H]([C@H](O)[C@H](O)CO)OC(O)(C(=O)[O-])C[C@@H]1OC(C)=O; InChIKey LVBIMVQYUKOENY-OABCVWDLSA-M

Synonyms: N,4-O-Diacetylneuraminate

KEGG C04015; MetaCyc CPD-414

Formed in:
- Acetyl-CoA + Neu5Ac <=> CoA + N-Acetyl-4-O-acetylneuraminate (rxn01318, EC 2.3.1.44)
- Acetyl-CoA + N-Acetyl-alpha-neuraminate <=> CoA + N-Acetyl-4-O-acetylneuraminate (rxn15258, EC 2.3.1.44)
- Acetyl-CoA + N-Acetyl-beta-neuraminate <=> CoA + N-Acetyl-4-O-acetylneuraminate (rxn15259, EC 2.3.1.44)
Consumed in:
- H2O + N-Acetyl-4-O-acetylneuraminate => Acetate + H+ + Neu5Ac (rxn14365, EC 3.1.1.53)
- H2O + N-Acetyl-4-O-acetylneuraminate => Acetate + H+ + N-Acetyl-alpha-neuraminate (rxn15759, EC 3.1.1.53)
- H2O + N-Acetyl-4-O-acetylneuraminate => Acetate + H+ + N-Acetyl-beta-neuraminate (rxn15760, EC 3.1.1.53)